Pathway: L-leucine biosynthesis
Organism: Nitrosococcus oceani (strain ATCC 19707 / BCRC 17464 / JCM 30415 / NCIMB 11848 / C-107)

Class: Amino-acid biosynthesis

Sub-pathway: L-leucine from 3-methyl-2-oxobutanoate
Step 1 of 4: 2-isopropylmalate synthase, gene leuA (Noc_2516), UniProt Q3J877, EC 2.3.3.13
  3-methyl-2-oxobutanoate + acetyl-CoA + H2O = (2S)-2-isopropylmalate + CoA + H(+) [RHEA:21524]
  Cofactors: Mn(2+)
  Location: Cytoplasm
  Function: Catalyzes the condensation of the acetyl group of acetyl-CoA with 3-methyl-2-oxobutanoate (2-ketoisovalerate) to form 3-carboxy-3-hydroxy-4-methylpentanoate (2-isopropylmalate).
  Evidence for the pathway: by sequence model
Step 2 of 4: 3-isopropylmalate dehydratase large subunit, gene leuC (Noc_2935), UniProt Q3J716, EC 4.2.1.33
  (2R,3S)-3-isopropylmalate = (2S)-2-isopropylmalate [RHEA:32287]
  Cofactors: [4Fe-4S] cluster
  Evidence for the pathway: by sequence model
Step 2 of 4: 3-isopropylmalate dehydratase small subunit, gene leuD (Noc_1013), UniProt Q3JCC5, EC 4.2.1.33
  (2R,3S)-3-isopropylmalate = (2S)-2-isopropylmalate [RHEA:32287]
  Function: Catalyzes the isomerization between 2-isopropylmalate and 3-isopropylmalate, via the formation of 2-isopropylmaleate.
  Evidence for the pathway: by sequence model
Step 3 of 4: 3-isopropylmalate dehydrogenase, gene leuB (Noc_1014), UniProt Q3JCC4, EC 1.1.1.85
  (2R,3S)-3-isopropylmalate + NAD(+) = 4-methyl-2-oxopentanoate + CO2 + NADH [RHEA:32271]
  Cofactors: Mg(2+), Mn(2+)
  Location: Cytoplasm
  Evidence for the pathway: by sequence model
